# The RegIIIγ (RegIIIγ) Family (TC 1.C.111)

Transporter Classification Database family. Class 1: Channels/Pores; subclass 1.C: Pore-Forming Toxins (Proteins and Peptides). 18 transport systems.

1.C.111.1.1  Regenerating islet-derived protein 3-γ precursor, RegIIIγ (174aas)
Example: RegIIIγ of Mus musculus (O09049) [Animals]
Substrates: molecule
Protein: Reg3g (O09049) - Regenerating islet-derived protein 3-gamma - Mus musculus (Mouse) - 1 TMS - Secreted
PMIDs: 9055810, 15489334
Pfam: PF00059

1.C.111.1.2  Regenerating islet-derived protein 3α, RegIIIα or Reg3A. Also called Proliferation-induced Protein 34, PAP or HIP of 157 aas. It is a C-type intestinal lectin and forms hexameric pores in Gram-positive bacterial membranes. The 3-d x-ray structure is known (Mukherjee et al. 2014). Lipopolysaccharides inhibit pore formation, and hence, Gram-negative bacteria are usually not susceptible to its killing action (Mukherjee et al. 2014).
Example: RegIIIα of Homo sapiens [Animals]
Substrates: molecule
Protein: REG3A (Q06141) - Regenerating islet-derived protein 3-alpha - Homo sapiens (Human) - Secreted
Structures: 1UV0, 2GO0, 4MTH

1.C.111.1.3  C-type lectin of 160 aas
Example: Lectin of Morelia spilota (Carpet python) [Animals]
Substrates: molecule
Protein: M9T7C0 - Lectin-Mor-1 - Morelia spilota (Carpet python) - 1 TMS

1.C.111.1.4  SnEchinoidin of 192 aas
Example: SnEchinoidin of Mesocentrotus nudus [Animals]
Substrates: molecule
Protein: Q45FX4 - SnEchinoidin - Mesocentrotus nudus (Sea urchin) - 1 TMS

1.C.111.1.5  Type II antifreeze protein of 192 aas
Example: Antifreeze protein of Lates calcarifer [Animals]
Substrates: molecule
Protein: A8D3H7 - Type II antifreeze protein - Lates calcarifer (Barramundi)

1.C.111.1.6  C-type lectin 1 of 155 aas
Example: C-type lectin of Perca flavescens [Animals]
Substrates: molecule
Protein: C3UZX8 - C-type lectin 1 - Perca flavescens (Yellow perch) - 1 TMS

1.C.111.1.7  Lactose-binding lectin I-2 of 181 aas
Example: Lectin I-2 of Ictalurus furcatus [Animals]
Substrates: molecule
Protein: E3TDI9 - Lactose-binding lectin l-2 - Ictalurus furcatus (blue catfish) - 1 TMS

1.C.111.1.8  C-type lectin precursor of 177 aas
Example: C-type lectin of Lachesis muta [Animals]
Substrates: molecule
Protein: Q27J51 - C-type lectin - Lachesis muta (bushmaster)

1.C.111.1.9  C-type lecting domain family #4 member D of 205 aas
Example: Lectin of Chelonia mydas [Animals]
Substrates: molecule
Protein: M7BR32 - C-type lectin domain family 4 member D - Chelonia mydas (Green sea-turtle)

1.C.111.1.10  C-type lectin 5 of 153 aas
Example: Lectin of Azumapecten farreri [Animals]
Substrates: molecule
Protein: D8VNA2 - C-type lectin 5 - Azumapecten farreri

1.C.111.1.11  Lectin-like transmembrane protein of 273 aas and 1 N-terminal TMS
Example: Lectin-like transmembrane protein of Mus musculus
Substrates: molecule
Protein: Q6DUV0 - Lectin-like transmembrane protein - Mus musculus (Mouse) - 1 TMS

1.C.111.1.12  Dendritic cell natural killer lectin group receptor 1, DNGR-1, of 238 aas and 1 N-terminal TMS. It is also called C-type lectin domain family 9 member A (Cle9a). It functions as an endocytic receptor on a small subset of myeloid cells specialized for the uptake and processing of material from dead cells (Sancho et al. 2009). It recognizes filamentous form of actin in association with particular actin-binding domains of cytoskeletal proteins, including spectrin, exposed when cell membranes are damaged. It mediates the cross-presentation of dead-cell associated antigens in a Syk-dependent manner (Sancho et al. 2009; ). DNGR-1 is a receptor expressed by certain dendritic cell (DC) subsets and by DC precursors in the mouse. It possesses a C-type lectin-like domain (CTLD) followed by a poorly characterized neck region coupled to a transmembrane region and short intracellular tail. The CTLD of DNGR-1 binds F-actin exposed by dead cell corpses and causes the receptor to signal and potentiate cross-presentation of dead cell-associated antigens by DCs.The neck region of DNGR-1 is an integral receptor component that senses receptor progression through the endocytic pathway and has evolved to maximize extraction of antigens from cell corpses (Hanč et al. 2016).
Example: DNGR-1 of Mus musculus (Mouse)
Substrates: molecule
Protein: Clec9a (Q8BRU4) - C-type lectin domain family 9 member A - Mus musculus (Mouse) - 1 TMS - Membrane / Single-pass type II membrane protein
Structures: 3J82

1.C.111.1.13  NKG2-D type II protein of 216 aas and 1 central TMS. Functions as an activating and costimulatory receptor involved in immunosurveillance upon binding to various cellular stress-inducible ligands displayed at the surface of autologous tumor cells and virus-infected cells. Provides both stimulatory and costimulatory innate immune responses on activated killer (NK) cells, leading to cytotoxic activity (Zafirova et al. 2011). It stimulates perforin-mediated elimination of ligand-expressing tumor cells; signaling involves calcium influx, culminating in the expression of TNF-alpha (Zuo et al. 2017).
Example: NKG2-D of Homo sapiens
Protein: KLRK1 (P26718) - NKG2-D type II integral membrane protein - Homo sapiens (Human) - 1 TMS - Cell membrane / Single-pass type II membrane protein
Structures: 1HYR, 1KCG, 1MPU, 4PDC, 4S0U

1.C.111.1.14  NK cell receptor F, NKG2-F or NLRC4, of 158 aas and 1 central TMS. It may play a role as a receptor for the recognition of MHC class I HLA-E molecules by NK cells (Plougastel and Trowsdale 1997). It can associate with DAP12 (Kim et al. 2004).
Example: NKG2-F of Homo sapiens
Protein: KLRC4 (O43908) - NKG2-F type II integral membrane protein - Homo sapiens (Human) - 1 TMS - Membrane / Single-pass type II membrane protein

1.C.111.1.15  C-type lectin domain family 4 member M, CLEC4M or CD209L, of 399 aas and 1 N-terminal TMS. It is a probable pathogen-recognition receptor involved in peripheral immune surveillance in the liver, and may mediate the endocytosis of pathogens which are subsequently degraded in lysosomal compartments. It is a receptor for ICAM3, probably by binding to mannose-like carbohydrates (Bashirova et al. 2001).
Example: CD209L of Homo sapiens
Protein: CLEC4M (Q9H2X3) - C-type lectin domain family 4 member M - Homo sapiens (Human) - 1 TMS - Secreted

1.C.111.1.16  C-type lectin domain family 12 protein A, CLEC12A CLL7, DCAL2, MICL, of 265 aas and 1 TMS near its N-terminus. It is a cell surface receptor that modulates signaling cascades and mediates tyrosine phosphorylation of target MAP kinases in granulocytes and monocytes (Marshall et al. 2004). It alters dendrieic cell maturation and cytokine production (Chen et al. 2006). It is also a myeloid inhibitory receptor that negatively regulates inflammation in autoimmune and autoinflammatory arthritis (Vitry et al. 2021). Similarly to other C-type lectin receptors, CLEC12A harbours a stalk domain between its ligand binding and transmembrane domains. The stalk cysteines in CLEC12A differentially modulate this inhibitory receptor's expression, oligomerisation and signaling, suggestive of the regulation of CLEC12A in a redox-dependent manner during inflammation (Vitry et al. 2021). Clec12a inhibits MSU-induced immune activation through lipid raft expulsion (Xu et al. 2023). The transmembrane domain of Clec12a disrupts monosodium uric acid (MSU)-induced lipid raft recruitment and thus attenuates downstream signals. Single amino acid mutagenesis study showed the critical role of phenylalanine in the transmembrane region for the interactions between C-type lectin receptors and lipid rafts, which is critical for the regulation of MSU-mediated lipid sorting and phagocyte activation. This indicates the molecular mechanisms of solid particle-induced immune activation (Xu et al. 2023).
Example: CLEC12A of Homo sapiens
Protein: CLEC12A (Q5QGZ9) - C-type lectin domain family 12 member A - Homo sapiens (Human) - 1 TMS - Cell membrane / Single-pass type II membrane protein

1.C.111.1.17  Lithostathine-1-alpha, REG1A of 166 aas and 1 N-terminal TMS, possibly with one additional TMS centrally located. It might act as an inhibitor of spontaneous calcium carbonate precipitation, and may be associated with neuronal sprouting in brain, and with brain and pancreas regeneration. REG1A, Claudin 7 and Ki67 expressions correlate with tumor recurrence and prognostic factors in superficial urothelial urinary bladder carcinomas (Yamuç et al. 2022).
Example: REG1A of Homo sapiens
Protein: REG1A (P05451) - Lithostathine-1-alpha - Homo sapiens (Human) - Secreted

1.C.111.1.18  CD69 of 199 aas and 1 TMS at residues 40 - 60. It is involved in lymphocyte proliferation and functions as a signal transmitting receptor in lymphocytes, natural killer (NK) cells, and platelets. A review provides a perspective on the molecular pathways, ligands and cellular functions known to be regulated by CD69 (Jiménez-Fernández et al. 2023).
Example: CD69 of Homo sapiens
Protein: CD69 (Q07108) - Early activation antigen CD69 - Homo sapiens (Human) - 1 TMS - Membrane / Single-pass type II membrane protein